Regulon: TyrR regulon
Organism: Shewanella sediminis HAW-EB3
Source: RegPrecise 3
Regulator type: Transcription factor
Regulation mode: activator
Size: 27 genes in 15 operons
Method: comparative genomics reconstruction; positions are relative to the first gene's start codon
Biological process: Amino acid utilization
Effector: Tyrosine; Phenylalanine
Regulator family: TyrR
Regulator locus tag: Ssed_2928
Regulog: TyrR - Shewanellaceae

Regulated operons:
Operon emrD
  Sites: CTGTAACGCCATCAATACAA at -182 (score 4); GTGTAAGCTTGCGTTTACAG at -161 (score 4)
  emrD (Ssed_2287): multidrug resistance protein D
Operon ipdC
  Sites: GTGTAAAGCCGGGTCTACAC at -211 (score 4.4); ATGTAAAGTTAACTGTACGT at -137 (score 4.2)
  ipdC (Ssed_0171): Indole-3-pyruvate decarboxylase (EC 4.1.1.74)
Operon aceB-aceA
  Site: CTGTAAGTTTATTTTTACGC at -371 (score 4.2)
  aceB (Ssed_1414): Malate synthase (EC 2.3.3.9)
  aceA (Ssed_1415): Isocitrate lyase (EC 4.1.3.1)
Operon Sfri_3409-Sfri_3410
  Site: AAGTAAAGCAAGCTTGACTT at -111 (score 3.9)
  Sfri_3409 (Ssed_4363): hypothetical protein
  Sfri_3410 (Ssed_4364): transcriptional regulator, XRE family protein
Operon pep3
  Site: AAGGAAACCTTTACTTACAC at -218 (score 4)
  pep3 (Ssed_3509): peptidase, M13 family
Operon hmgC-hmgB
  Sites: ATGTAAAAGCTTGTTGCCAC at -238 (score 4); GTGTAACTGTTTATTTACGT at -155 (score 4)
  hmgC (Ssed_2927): Fumarylacetoacetase (EC 3.7.1.2)
  hmgB (Ssed_2926): Maleylacetoacetate isomerase (EC 5.2.1.2)
Operon aroA
  Site: ATGGCATGAAATTGTTCCAG at -334 (score 3.8)
  aroA (Ssed_2300): 5-Enolpyruvylshikimate-3-phosphate synthase (EC 2.5.1.19)
Operon brnQ
  Site: GTGTAATTGAAAGTTTACAC at -106 (score 4.6)
  brnQ (Ssed_0892): Branched-chain amino acid transport system carrier protein
Operon putA
  Site: TTGTATACAAAAAATAACAA at -109 (score 4)
  putA (Ssed_3846): Proline dehydrogenase (EC 1.5.99.8) (Proline oxidase) / Delta-1-pyrroline-5-carboxylate dehydrogenase (EC 1.5.1.12)
Operon tyrR
  Site: CTGTAAACAAGACTTGCCAC at -151 (score 4.6)
  tyrR (Ssed_2928): Transcriptional regulator of aromatic amino acid biosynthesis
Operon ldh
  Site: GTGGAAAGCTAAATTGCCAC at -156 (score 5.2)
  ldh (Ssed_1877): Leucine dehydrogenase (EC 1.4.1.9)
Operon phhA-phhB
  Sites: TCGTCAATAAATGGTGACGA at -188 (score 3.7); TTGTAAGCAAATTGTTACAC at -122 (score 4.2)
  phhA (Ssed_2930): Phenylalanine-4-hydroxylase (EC 1.14.16.1)
  phhB (Ssed_2929): Pterin-4-alpha-carbinolamine dehydratase (EC 4.2.1.96)
Operon ivdA-ivdB-ivdC-ivdD-ivdE-ivdF-ivdG
  Site: CTGTAAATCCTGAGTGACAT at -185 (score 4.5)
  ivdA (Ssed_1473): 3-ketoacyl-CoA thiolase [isoleucine degradation] (EC 2.3.1.16)
  ivdB (Ssed_1474): Methylmalonate-semialdehyde dehydrogenase (EC 1.2.1.27)
  ivdC (Ssed_1475): Branched-chain acyl-CoA dehydrogenase (EC 1.3.99.12)
  ivdD (Ssed_1476): Enoyl-CoA hydratase [valine degradation] (EC 4.2.1.17) / Enoyl-CoA hydratase [isoleucine degradation] (EC 4.2.1.17)
  ivdE (Ssed_1477): 3-hydroxyisobutyryl-CoA hydrolase (EC 3.1.2.4)
  ivdF (Ssed_1478): 3-hydroxyisobutyrate dehydrogenase (EC 1.1.1.31)
  ivdG (Ssed_1479): 3-hydroxyacyl-CoA dehydrogenase [isoleucine degradation] (EC 1.1.1.35)
Operon bkdA1-bkdA2-bkdB
  Site: TTGTAAAGCTAAAGATACGC at -172 (score 4.4)
  bkdA1 (Ssed_2329): Branched-chain alpha-keto acid dehydrogenase, E1 component, alpha subunit (EC 1.2.4.4)
  bkdA2 (Ssed_2328): Branched-chain alpha-keto acid dehydrogenase, E1 component, beta subunit (EC 1.2.4.4)
  bkdB (Ssed_2327): Dihydrolipoamide acyltransferase component of branched-chain alpha-keto acid dehydrogenase complex (EC 2.3.1.168)
Operon tyrB
  Site: CTGGAACAATTTCATGCCAT at -135 (score 3.8)
  tyrB (Ssed_2301): Tyrosine aminotransferase (EC 2.6.1.42)
